Hyal1 (MGI:MGI:96298)
Organism: Mus musculus
Type: Gene Ontology causal activity model

Annotated activities:
- Hyal1 acts causally upstream of or within embryonic skeletal joint morphogenesis [mutant phenotype: PMID 18772348]